Menaquinol (cpd12783) in ModelSEED biochemistry

formula C21H26O2, charge 0, mass 310.0

Synonyms: Reduced menaquinone; Reduced vitamin K2; Vitamin K2 hydroquinone

KEGG C05819

Formed in:
- 2 H+ + mql7 <=> Menaquinol (rxn06287, EC 1.6.5.-)
- mql7 + H2 <=> Menaquinol (rxn06288, EC 1.12.5.1)
- 2 H+ [outside] + FADH2 [inside] + mql7 [inside] <=> FAD [inside] + 2 H+ [inside] + Menaquinol [inside] (rxn11093)
- NADH + H+ + mql7 <=> NAD + Menaquinol (rxn11156, EC 1.6.5.2)
- S-Adenosyl-L-methionine + H+ + 2dmmq7 <=> S-Adenosyl-homocysteine + Menaquinol (rxn11284)
- ProtoporphyrinogenIX + 3 mql7 <=> Protoporphyrin + 3 Menaquinol (rxn16331, EC 1.3.5.3)
- Succinate + mql7 <=> Fumarate + Menaquinol (rxn16332, EC 1.3.5.4)
- H2O + Methyl sulfide + mql7 <=> DMSO + Menaquinol (rxn16343, EC 1.8.5.3)
- S-Adenosyl-L-methionine + Demethylmenaquinol <=> S-Adenosyl-homocysteine + H+ + Menaquinol (rxn16584, EC 2.1.1.163)
- H2O + H+ + Gla protein + 2,3-Epoxymenaquinone <=> O2 + CO2 + Menaquinol + Gla protein precursor (rxn16837, EC 4.1.1.90)
Consumed in:
- 0.5 O2 + Menaquinol <=> H2O + mql7 (rxn11148)
- 0.5 O2 [inside] + 4 H+ [inside] + Menaquinol [inside] <=> H2O [inside] + 4 H+ [outside] + mql7 [inside] (rxn11149)
- 3 H+ [inside] + Menaquinol [inside] + cytochrome-C-ox [inside] <=> 3 H+ [outside] + mql7 [inside] + cytochrome-C-red [inside] (rxn11150)
- H+ + Nitrate + Menaquinol <=> H2O + Nitrite + mql7 (rxn11160)
- 2 NO + Menaquinol <=> H2O + Nitrous oxide + mql7 (rxn16282, EC 1.7.5.2)
- O2 + 2 Menaquinol <=> 2 H2O + 2 mql7 (rxn16334, EC 1.10.3.12)
- H2S2O3 + Menaquinol <=> H+ + Sulfite + H2S + mql7 (rxn40038)